Hr4, CG43934 gene product from transcript CG43934-RK (Drosophila melanogaster)

Lipid-related gene in the LIPID MAPS Proteome Database (LMP008971). Gene ID 31162. UniProt Q9W539, M9PGH1, M9PGQ8.

Synonyms: CG16902; CG3600; CG42527; CG43692; CG43934; DHR4; Dmel\CG43934; EG:133E12.2; EG:BACH61I5.1; EP(X)1232; EP1232; GRF; NR6A2; null
Map Location: 2C1-2C1
Similarity: Belongs to the nuclear hormone receptor family.
Similarity: Contains nuclear receptor DNA-binding domain.
GO function: sequence-specific DNA binding (IEA); sequence-specific DNA binding transcription factor activity (IEA); steroid hormone receptor activity (IEA); zinc ion binding (IEA)
GO process: transcription, DNA-templated (IEA)
GO component: nucleus (IEA)
Domains: Nuclear hormone receptor, ligand-binding; Nuclear hormone receptor, ligand-binding, core; Steroid hormone receptor; Zinc finger, NHR/GATA-type; Zinc finger, nuclear hormone receptor-type